Reactions of EC class 2.4 outside named pathways (BKMS-react)

-  (EC 2.4): NDP-1-epi-valienol 7-phosphate + dTDP-4-amino-4,6-dideoxy-D-glucose <=> dTDP-acarviose-7-phosphate
   note: natural substrates
   ids: